MNXR164040: reaction in the MetaNetX namespace

Reaction: a [3-mercaptopyruvate sulfurtransferase]-L-cysteine + hydrogen sulfide + H(+) + an oxidized thioredoxin = a [3-mercaptopyruvate sulfurtransferase]-S-sulfanyl-L-cysteine + a reduced thioredoxin
Mass and charge balanced.
Compounds:
- a [3-mercaptopyruvate sulfurtransferase]-L-cysteine (MNXM1089836; metacycM:TUM1-L-cysteine), C3H5NOS*2, charge 0, SMILES [*]N[C@@H](CS)C([*])=O
- hydrogen sulfide (MNXM1366460; chebi:29919), HS, charge -1, SMILES [H][S-]
- H(+) (MNXM1; mnx:PROTON), H, charge 1, SMILES [H+]
- an oxidized thioredoxin (MNXM729078; metacycM:Ox-Thioredoxin), C10H12N4O4S2*4, charge 0, SMILES [*]NC1CSSCC(C([*])=O)NC(=O)C([*])NC(=O)C([*])NC1=O
- a [3-mercaptopyruvate sulfurtransferase]-S-sulfanyl-L-cysteine (MNXM1089837; metacycM:TUM1-S-sulfanylcysteine), C3H5NOS2*2, charge 0, SMILES [*]N[C@@H](CSS)C([*])=O
- a reduced thioredoxin (MNXM741335; metacycM:Red-Thioredoxin), C10H14N4O4S2*4, charge 0, SMILES [*]NC(CS)C(=O)NC([*])C(=O)NC([*])C(=O)NC(CS)C([*])=O

The same reaction in each source database:
- MetaCyc RXN-18703: a [3-mercaptopyruvate sulfurtransferase]-S-sulfanyl-L-cysteine + a reduced thioredoxin => a [3-mercaptopyruvate sulfurtransferase]-L-cysteine + hydrogen sulfide + an oxidized thioredoxin
